Chemical–genetic interaction map of small molecules using high‐throughput imaging in cancer cells
A chemical–genetic interaction map of small molecules using high‐throughput imaging in cancer cells. Marco Breinig, et al. Mol Syst Biol. 2015 Dec;11(12):846. PMC4704494, Figure 3

Large nodes represent genetic backgrounds. CTNNB1: HCT116 CTNNB1 wt +/mt −, KRAS: HCT116 KRASwt +/mt −, MEK1: HCT116 MAP2K1 −/−, PI3KCA HCT116 PI3KCAwt +/mt −, PTEN: HCT116 PTEN−/−, AKT1/AKT2: HCT116 AKT1 −/−;AKT2−/−, P53: HCT116 TP53 −/−. Node border color indicates association with either the PI3K (green) or the MAPK (light green) signaling pathway. Small nodes represent compounds. An edge indicates that a drug–gene interaction was observed for at least 1 of the 5 phenotypic categories. For display, the network was filtered to show only compounds interacting with at most 3 of 12 genetic backgrounds and affecting more than 1 of 20 phenotypic features (FDR < 0.01). Compounds are highlighted for which a gene–drug interaction was used to predict links between different signaling pathways (cyan), or to extrapolate drug–gene interactions to drug–drug combinations (red).

Automatic matches of the figure's words to Homo sapiens gene names (unchecked): KRAS, PTEN, AKT1, AKT2, CTNNB1
